Pathway figure: The proposed AD therapeutic approaches targeting NO pathway
Paper: Nitric Oxide: Exploring the Contextual Link with Alzheimer's Disease. Nicholas Asiimwe, et al. Oxid Med Cell Longev. 2016;2016:7205747. PMC5209623, Figure 2

Caption: The proposed AD therapeutic approaches targeting NO pathway. (A) Vaccines and agents that could clear β-amyloid proteins. (B) Calcium channel blockers. (C) Molecules that can increase bioavailability of NO such as NO mimetics. (D) Antioxidants. (E) iNOS inhibitor.
